Organism: Psychromonas ingrahamii (strain DSM 17664 / CCUG 51855 / 37)

Sub-pathway: glycine from L-threonine
Step 1 of 2: L-threonine 3-dehydrogenase, gene tdh (Ping_1853), UniProt A1SVW5, EC 1.1.1.103
  L-threonine + NAD(+) = (2S)-2-amino-3-oxobutanoate + NADH + H(+) [RHEA:13161]
  Cofactors: Zn(2+)
  Location: Cytoplasm
  Evidence for the pathway: by sequence model

Pathway: L-threonine degradation via oxydo-reductase pathway (amino-acid degradation) in Psychromonas ingrahamii (strain DSM 17664 / CCUG 51855 / 37).
